# Trebenzomine hydrochloride (USAN)
KEGG drug D06205

## Properties
  Formula: C12H17NO. HCl
  Exact mass: 227.1077
  Mol weight: 227.73

## Efficacy
  Antidepressant

## Cross-references
  CAS: 23915-74-4
  PubChem: 47207863
  LigandBox: D06205
